Regulator: 60S cytosolic large ribosomal subunit
Type: complex
Organism: Homo sapiens
Identifier: SIGNOR-C287
Members: RPLP1, RPLP2, RPLP0, RPL35A, RPL7, RPL17, RPL13, RPL10, RPL12, RPL9, RPL22, RPL4, RPL3, RPL13A, RPL35, RPL27A, RPL5, RPL21, RPL28, RPL29, RPL34, RPL14, RPL26, RPL15, RPL27, RPL37A, RPL37, RPL7A, RPL23A, RPL23, RPL30, RPL39, RPL31, RPL10A, RPL32, RPL11, RPL8, RPL41, UBA52, RPL38, RPL24, RPL36A, RPL19, RPL18A, RPL6, RPL18, RPL22L1, RPL3L, RPL36AL, RPL39L, RPL10L, RPL26L1, RPL36

Targets:
1. 60S cytosolic large ribosomal subunit (complex) up-regulates Protein_synthesis (phenotype) (indirect). PMID 25901680
2. 60S cytosolic large ribosomal subunit (complex) is a component of 80S_cytosolic_ribosome (complex). PMID 35489072